(3R)-3,4-dihydroxy-2-oxobutanoate (cpd33633) in ModelSEED biochemistry

formula C4H5O5, charge -1, mass 133.08; SMILES O=C([O-])C(=O)[C@H](O)CO; InChIKey CODPBKJMVNZFKR-UWTATZPHSA-M

Synonyms: 2-dehydro-D-erythronate; 2-dehydro-D-threonate

MetaCyc CPD-19883; ChEBI 136668

Formed in:
- NAD + (2R,3R)-2,3,4-trihydroxybutanoate <=> NADH + H+ + (3R)-3,4-dihydroxy-2-oxobutanoate (rxn47795, EC 1.1.1.410)
Consumed in:
- (3R)-3,4-dihydroxy-2-oxobutanoate <=> 3-dehydro-L-threonate (rxn42196, EC 5.3.1.35)
- (3R)-3,4-dihydroxy-2-oxobutanoate <=> 3-Dehydro-L-threonate (rxn53331)